Regulon: MetR regulon
Species: Burkholderia cepacia AMMD
Database: RegPrecise 3
Biological process: Methionine biosynthesis
Effector: Homocysteine
Regulator family: LysR
Regulator locus tag: Bamb_4647
Regulog: MetR - Burkholderia
Regulator type: Transcription factor
Regulation mode: repressor (activator)
Size: 2 genes in 2 operons
Method: comparative genomics reconstruction; positions are relative to the first gene's start codon

Regulated operons:
Operon metR
  Site: ATGGCATTATTTCAT at -60 (score 5)
  metR (Bamb_4647): Homocysteine-responsive transcriptional regulator of methionine metabolism, LysR family
Operon metE
  Site: ATGAAATAATGCCAT at -83 (score 5)
  metE (Bamb_4646): 5-methyltetrahydropteroyltriglutamate--homocysteine methyltransferase (EC 2.1.1.14)
